Text mining of the figure suggests these Homo sapiens genes: TERF2IP, RAP1GAP, RAPGEF3, SRC, PTK2

Caption: Rap1 regulates integrin-dependent biological processes in cancers. Integrin, the main cell adhesion receptor for the extracellular matrix (ECM), exists in different conformational states, and thus leads to the difference in its receptor affinity. An inactivated integrin (bent and closed) is associated with a low affinity for ECM ligand, whereas the active form (open) integrin is capable of binding to the ligand and clustering on the plasma membrane (adhesion). Integrin adhesion activates signaling pathway such as Src/FAK to promote cytoskeletal remodeling, tumor migration, invasion, and metastasis. Integrin activation can be inhibited by Rap1GAP directly or indirectly. Solid arrow indicates direct causative effect while dotted arrow indicates indirect causative effect.
Paper: The Role of Ras-Associated Protein 1 (Rap1) in Cancer: Bad Actor or Good Player?. Chin-King Looi, et al. Biomedicines. 2020 Sep;8(9):334. PMC7555474, Figure 4
Pathway figure: Rap1 regulates integrin-dependent biological processes in cancers
